Pathway figure: miRNAsis involved in up-regulation of the bladder cancer
Paper: Resveratrol, curcumin, paclitaxel and miRNAs mediated regulation of PI3K/Akt/mTOR pathway: go four better to treat bladder cancer. Khushbukhat Khan, et al. Cancer Cell Int. 2020;20:560. PMC7685642, F2
Automatic matches of the figure's words to Homo sapiens gene names (unchecked): PTEN, MIR224, DEPTOR

Caption: miRNAsis involved in up-regulation of the bladder cancer. Majority of miRNAs involved in proliferation of bladder cancer directly target PTEN, a negative regulator of mTOR pathway. PTEN regulation via miRNAs action allows continuous transduction of Akt/mTOR signaling which causes an abnormal cellular growth and tumor formation. Red arrow in the diagram presents down-regulation while red-cross presents inhibition of signal transduction
